A KEGG ortholog group

## Pathways
RNA polymerase (map03020)
Viral replication (map03240)
Virion - Orthopoxvirus (map03268)

## Functional classification
KEGG Orthology (KO) > Brite Hierarchies > Viral protein families > Viral proteins
Enzymes > 2. Transferases > 2.7  Transferring phosphorus-containing groups > 2.7.7  Nucleotidyltransferases > 2.7.7.6  DNA-directed RNA polymerase
Viral proteins > dsDNA viruses > Poxviridae
RNA polymerases [br01611.html] > RNA polymerases in prokaryotes and eukaryotes

This ortholog is Poxviridae DNA-directed RNA polymerase 35 kDa subunit.
KEGG ortholog K25276
Symbol: RPO35
EC: 2.7.7.6

## Cross-references
GO: 0003899

## References
Hillen HS et al. Structural Basis of Poxvirus Transcription: Transcribing and Capping Vaccinia Complexes. Cell 179:1525-1536.e12 (2019) PMID:31835031
